Defective CYP27B1 causes VDDR1B

Organism: Homo sapiens
Source: Reactome R-HSA-5579027

Vitamin D3 (cholecalciferol), synthesised in human skin by ultraviolet radiation action on 7-dehydrocholesterol, does not possess any biological activity. Vitamin D hormonal activity requires hydroxylation at the 25 and 1-alpha positions by cytochrome P450 enzymes CYP2R1 and CYP27B1 respectively.
Vitamin D 25-hydroxylase (CYP2R1) catalyses the hydroxylation of vitamin D3 to calcidiol (CDL). Subsequent 1-alpha-hydroxylation of CDL produces calcitriol (CTL). CTL binds and activates the nuclear vitamin D receptor, with subsequent regulation of physiologic events such as calcium homeostasis, cellular differentiation and proliferation.
Defects in CYP2R1 can cause rickets, vitamin D-dependent 1B (VDDR1B; MIM:600081), a disorder caused by a selective deficiency of the active form of vitamin D (CTL) resulting in defective bone mineralization and clinical features of rickets (Pikuleva et al. 2013).
References, PMID: 23632021

Part of: Metabolic disorders of biological oxidation enzymes

Steps:

1. Defective CYP2R1 does not 25-hydroxylate vitamin D
Failed reaction: it does not take place, and no products form. Normal inputs: NADPH [cytosol] + O2 [cytosol] + H+ [cytosol] + VD3 [endoplasmic reticulum membrane]
Defective catalyst: CYP2R1 L99P [endoplasmic reticulum membrane], lacking its normal vitamin D 25-hydroxylase activity
The first step in vitamin D3 activation requires 25-hydroxylation of vitamin D3 (or vitamin D2), mediated by vitamin D 25-hydroxylase (CYP2R1). Defects in CYP2R1 can cause rickets, vitamin D-dependent 1B (VDDR1B; MIM:600081), a disorder caused by a selective deficiency of the active form of vitamin D (CTL) resulting in defective bone mineralization and clinical features of rickets. The missense mutation L99P can cause VDDR1B (Cheng et al. 2004, Casella et al. 2004). When plasma levels of 25-hydroxyvitamin D3 (calcidiol, CDL) are low, classic symptoms of vitamin D deficiency, including skeletal abnormalities, hypocalcemia, and hypophosphatemia, are observed.
Where:
  VD3 = calciol
References, PMID: 15128933, 8201479

Members (1): CYP2R1